Possible Homo sapiens genes, matched automatically to the figure's text: APC, LRP6, LRP5, EGFR, TNF, TSC1, SRC, MTOR, RHEB

Caption: Schematic/proposed signaling model of role and regulation of claudins in a cell during invasive or metastatic stage. Deregulated claudin expression and delocalization occurs as a consequence of epigenetic factors, growth factors and cytokines, inducing loss of “gate and barrier” function and thereby promoting inflammation, EMT and disease progression. Once the cell is destined to be a tumor cell, it further becomes more aggressive. During this stage, the well-regulated junctional molecules between cells become more and more permissible to various factors responsible for the up regulation of the survival, rapid growth and proliferative signaling pathways. Also, the inhibitor for apoptosis (IAP) proteins, which are critical for inhibiting cancer cell death and promoting their survival, are also upregulated. Further, along with the PI3-K/Akt and RAS-RAF-ERK pathways, NOTCH pathway is also upregulated which further enhances the growth potential of the cancer cell. Further, tight junctional protein, such as claudin-1 is associated with beta-catenin and help in the enhanced translocation of beta catenin into the nucleus. At this stage both the NOTCH and the Wnt pathway act in co-ordination to enhance the metastatic potential of the cancer cell.
Paper: Tight Junction Proteins and Signaling Pathways in Cancer and Inflammation: A Functional Crosstalk. Ajaz A. Bhat, et al. Front Physiol. 2018;9:1942. PMC6351700, F3
Pathway figure: Schematic/proposed signaling model of role and regulation of claudins in a cell during invasive or metastatic stage
